Pathway figure: Angiogenesis Inhibitors (VSP Inhibitors) being tested in human cancer trials
Paper: Emerging Paradigms in Cardiomyopathies Associated with Cancer Therapies. Bonnie Ky, et al. Circ Res. ;113(6):754-764. PMC4046703, F2
Candidate Homo sapiens genes, from OCR of the figure and alias matching: EPAS1, KDR, HIF1A, FLT1, VEGFB, FLT4, PDGFD, VEGFA, TRRAP, ARNT, PDGFC, KIT, PDGFB, PGF, ARNT2, VEGFC, PDGFRB, HIF3A, VEGFD, PDGFA, PDGFRA

Caption: Angiogenesis Inhibitors (VSP Inhibitors) being tested in human cancer trials. While these agents are being referred to as VEGF Signaling Pathway (VSP) inhibitors, drugs such as sunitinib inhibit many other receptor tyrosine kinases allowing them to be approved for the treatment of other cancers while at the same time creating the possibility for a wide range of “off-target” toxicities. (Illustration Credit: Ben Smith).
